Pathway figure: Proposed model for how APP family proteins regulate the motile behavior of developing neurons in response to context-dependent guidance cues
Paper: NEURONAL MIGRATION DURING DEVELOPMENT AND THE AMYLOID PRECURSOR PROTEIN. Philip F. Copenhaver, et al. Curr Opin Insect Sci. ;18:1-10. PMC5157842, F3

Caption: Proposed model for how APP family proteins regulate the motile behavior of developing neurons in response to context-dependent guidance cues. (A), Stimulation of human APP (or insect APPL) by endogenous ligands activates the heterotrimeric G protein Goα (Goα*), which in turn induces Goα-dependent effectors (including Ca2+ influx) that alter cytoskeletal dynamics required for filopodial retraction. During normal development, this signaling pathway helps restrict inappropriate neuronal migration and outgrowth, and might also regulate synaptic pruning. In neurodegenerative conditions like Alzheimer’s Disease, multiple factors (including Aβ) might induce the misregulation of APP signaling, provoking Goα hyperactivation and Ca2+ overload that results in neuronal dysfunction and death. (B), Within the developing ENS of Manduca, APPL acts as a Goα-coupled receptor (B1) for ligands encountered by the migratory EP cells when they extend filopodia off their normal band pathways. Stimulation of APPL induces the local activation of Goα within filopodia (B2), resulting in Goα-dependent Ca2+ influx (via a voltage-independent Ca2+ current). In turn, Ca2-dependent modulation of the actin cytoskeleton results in filopodial retraction, helping to keep the neurons on their correct band pathways. A variety of potential ligands associated with the ensheathing glial cells and interband musculature might trigger APPL-Goα signaling, including insect Contactin (B4). However, in other neurons (and in other regions), ligands associated with permissive regions might activate different APP/L-linked signaling pathways that promote growth. For example APP interactions with the adapter protein Disabled (DAB) can induce the activation of Abl kinase [], which might enhance actin remodeling to promote outgrowth (B3). In this manner, APP family proteins can function as “molecular hubs”, capable of regulating different types of motile responses in a context-dependent manner.
